EC 6.1.1.26: pyrrolysine-tRNAPyl ligase (BRENDA) (part 1 of 2)
Reaction: ATP + L-pyrrolysine + tRNAPyl = AMP + diphosphate + L-pyrrolysyl-tRNAPyl
Class: Ligases > Forming carbon-oxygen bonds > Ligases forming aminoacyl-tRNA and related compounds
Synonyms: class II aminoacyl-tRNA synthetase, DhaPylSc, More, PylRS, PylS, PylSc, PylSn, pyrrolysyl-tRNA synthetase
KEGG pathways: Aminoacyl-tRNA biosynthesis

Yanagisawa, T.; Ishii, R.; Fukunaga, R.; Nureki, O.; Yokoyama, S. Crystallization and preliminary X-ray crystallographic analysis of the catalytic domain of pyrrolysyl-tRNA synthetase from the methanogenic archaeon Methanosarcina mazei (2006), Acta Crystallogr. Sect. F, 62, 1031-1033.
Organisms: Methanosarcina mazei
Protein: a methanogenic archeon, strain JCM9314
Natural substrates and products: ATP + L-pyrrolysine + tRNAPyl -> AMP + diphosphate + L-pyrrolysyl-tRNAPyl
Cofactors: ATP
Subunits: x * 51000, full-length enzyme, SDS-PAGE, x * 33000, recombinant N-terminally truncated enzyme form PylRS(c270), SDS-PAGE; PylRS is mainly composed of two domains: the N-terminal RNA-binding domain and the C-terminal aaRS catalytic domain
Molecular weight: 33000 Da (x * 51000, full-length enzyme, SDS-PAGE, x * 33000, recombinant N-terminally truncated enzyme form PylRS(c270), SDS-PAGE); 51000 Da (x * 51000, full-length enzyme, SDS-PAGE, x * 33000, recombinant N-terminally truncated enzyme form PylRS(c270), SDS-PAGE)
Crystal structure: purified recombinant His-tagged N-terminally truncated enzyme form PylRS(c270) in complex with an ATP analogue AMP-PNP, hanging drop vapour diffusion method, in 100 mM sodium cacodylate, pH 6.8, containing 0.25 M NaCl, 5 mM MgSO4 and 5% w/v PEG 4000, 20°C, hexagonal crystals, X-ray diffraction structure determination and analysis at 1.9-2.6 A resolution
Cloning: overexpression of the N-terminally truncated enzyme form PylRS(c270) as N-terminally His-tagged protein in Escherichia coli strain BL21(DE3), expression of selenomethionine-labeled enzyme in Escherichia coli strain B834(DE3)
Purification: recombinant His-tagged N-terminally truncated enzyme form PylRS(c270) from Escherichia coli strain BL21(DE3) to homogeneity by affinity chromatography, hydrophobic interaction chromatography, and adsorption chromatography
Names used: PylRS; pyrrolysyl-tRNA synthetase

Polycarpo, C.R.; Herring, S.; Berube, A.; Wood, J.L.; Soll, D.; Ambrogelly, A. Pyrrolysine analogues as substrates for pyrrolysyl-tRNA synthetase (2006), FEBS Lett., 580, 6695-6700.
Organisms: Methanosarcina barkeri
Protein: gene pylS
Natural substrates and products: ATP + L-pyrrolysine + tRNAPyl -> AMP + diphosphate + L-pyrrolysyl-tRNAPyl (Pyl-tRNAPyl insertion at UAG, a specialized mRNA motif is not essential for stopcodon recoding, unlike for selenocysteine incorporation); while pyrrolysine is the natural substrate of PylRS, lysine is not recognized by the enzyme
Substrates and products: ATP + L-pyrrolysine + tRNAPyl -> AMP + diphosphate + L-pyrrolysyl-tRNAPyl; ATP + N-epsilon-cyclopentyloxycarbonyl-L-lysine + tRNAPyl -> AMP + diphosphate + N-epsilon-cyclopentyloxycarbonyl-L-lysyl-tRNAPyl; ATP + N-epsilon-D-prolyl-L-lysine + tRNAPyl -> AMP + diphosphate + N-epsilon-D-prolyl-L-lysyl-tRNAPyl
Cofactors: ATP
Metals and ions: Mg2+
KM: 0.053 mM for pyrrolysine (pH 7.2, 37°C, recombinant enzyme); 0.5 mM for N-epsilon-D-prolyl-L-lysine (pH 7.2, 37°C, recombinant enzyme); 0.67 mM for N-epsilon-cyclopentyloxycarbonyl-L-lysine (pH 7.2, 37°C, recombinant enzyme)
pH optimum: 7.2 (assay at)
Temperature optimum: 37 °C (assay at)
Cloning: functional co-expression with tRNAPyl in Escherichia coli, the recombinant enzyme is active with substrate analogues N-epsilon-D-prolyl-L-lysine and N-epsilon-cyclopentyloxycarbonyl-L-lysine
Names used: PylRS; pyrrolysyl-tRNA synthetase

Herring, S.; Ambrogelly, A.; Gundllapalli, S.; O'Donoghue, P.; Polycarpo, C.R.; Soll, D. The amino-terminal domain of pyrrolysyl-tRNA synthetase is dispensable in vitro but required for in vivo activity (2007), FEBS Lett., 581, 3197-3203.
Organisms: Desulfitobacterium hafniense, Methanosarcina barkeri, Methanosarcina thermophila
Protein: a strictly anaerobic bacterium [Desulfitobacterium hafniense]; strains Fusaro and MS, gene pylS [Methanosarcina barkeri]; pylS (Q1L6A3) (gene pylS) [Methanosarcina thermophila]
Natural substrates and products: ATP + L-pyrrolysine + tRNAPyl -> AMP + diphosphate + L-pyrrolysyl-tRNAPyl [Methanosarcina barkeri, Desulfitobacterium hafniense, Methanosarcina thermophila]; the amino-terminal extension present in archaeal PylRSs is dispensable for in vitro activity, but required for PylRS function in vivo [Methanosarcina thermophila]
Substrates and products: ATP + L-pyrrolysine + tRNAPyl -> AMP + diphosphate + L-pyrrolysyl-tRNAPyl (the archaeal enzyme does not distinguish between archaeal and bacterial tRNAPyl species, substrate specificity, overview) [Methanosarcina thermophila]; ATP + L-pyrrolysine + tRNAPyl -> AMP + diphosphate + L-pyrrolysyl-tRNAPyl (the archaeal enzyme does not distinguish between archaeal and bacterial tRNAPyl species, substrate specificity, overview, residues from the PylRS amino-terminal domain affect activity in vivo) [Methanosarcina barkeri]; ATP + L-pyrrolysine + tRNAPyl -> AMP + diphosphate + L-pyrrolysyl-tRNAPyl (the bacterial PylRS displays a clear preference for the homologous cognate tRNA, substrate specificity, overview) [Desulfitobacterium hafniense]
Cofactors: ATP [Methanosarcina barkeri, Desulfitobacterium hafniense, Methanosarcina thermophila]
Metals and ions: Mg2+ [Desulfitobacterium hafniense]
KM: 0.00015-0.00098 mM (equilibrium binding analysis, dissociation constants of the enzyme with tRNAPyl from different species, overview) [Methanosarcina barkeri]; 0.00016-0.001 mM (equilibrium binding analysis, dissociation constants of the enzyme with tRNAPyl from different species, overview) [Methanosarcina thermophila]; 0.0053-0.0069 mM (equilibrium binding analysis, dissociation constants of the enzyme with tRNAPyl from different species, overview) [Desulfitobacterium hafniense]
Variants: D2A (site-directed mutagenesis, the mutant shows 95% reduced activity compared to the wild-type enzyme) [Methanosarcina barkeri]; D2A/K4A (site-directed mutagenesis, the mutant shows almost completely reduced activity compared to the wild-type enzyme) [Methanosarcina barkeri]; D7A (site-directed mutagenesis, the mutant shows only slightly reduced activity compared to the wild-type enzyme) [Methanosarcina barkeri]; G21L (site-directed mutagenesis, the mutant shows only slightly reduced activity compared to the wild-type enzyme) [Methanosarcina barkeri]; H24A (site-directed mutagenesis, the mutant shows 95% reduced activity compared to the wild-type enzyme) [Methanosarcina barkeri]; I26G (site-directed mutagenesis, the mutant shows 80% reduced activity compared to the wild-type enzyme) [Methanosarcina barkeri]; K3A (site-directed mutagenesis, the mutant shows 80% reduced activity compared to the wild-type enzyme) [Methanosarcina barkeri]; K4A (site-directed mutagenesis, the mutant shows 95% reduced activity compared to the wild-type enzyme) [Methanosarcina barkeri]; construction of several truncation mutants, which show 90-99% reduced activity compared to the wild-type enzyme, overview [Methanosarcina barkeri]; R19A (site-directed mutagenesis, the mutant shows only slightly reduced activity compared to the wild-type enzyme) [Methanosarcina barkeri]; S11A (site-directed mutagenesis, the mutant shows 95% reduced activity compared to the wild-type enzyme) [Methanosarcina barkeri]; S11A/T13A (site-directed mutagenesis, the mutant shows almost completely reduced activity compared to the wild-type enzyme) [Methanosarcina barkeri]; S18A (site-directed mutagenesis, the mutant shows only slightly reduced activity compared to the wild-type enzyme) [Methanosarcina barkeri]; T13A (site-directed mutagenesis, the mutant shows 95% reduced activity compared to the wild-type enzyme) [Methanosarcina barkeri]; W16A (site-directed mutagenesis, the mutant shows 35% reduced activity compared to the wild-type enzyme) [Methanosarcina barkeri]
Subunits: the PylRS sequence can be subdivided into three regions: the highly conserved class II aaRS catalytic core domain at the carboxy-terminal, the unique amino-terminal domain, and a highly variable region linking these two domains [Desulfitobacterium hafniense]; the PylRS sequence can be subdivided into three regions: the highly conserved class II aaRS catalytic core domain at the carboxy-terminal, the unique amino-terminal domain, and a highly variable region linking these two domains, residues from the PylRS amino-terminal domain affect activity in vivo [Methanosarcina barkeri]; the PylRS sequence can be subdivided into three regions: the highly conserved class II aaRS catalytic core domain at the carboxy-terminal, the unique amino-terminal domain, and a highly variable region linking these two domains, the amino-terminal extension present in archaeal PylRSs is dispensable for in vitro activity, but required for PylRS function in vivo [Methanosarcina thermophila]
pH optimum: 7.2 (assay at) [Methanosarcina barkeri, Desulfitobacterium hafniense, Methanosarcina thermophila]
Temperature optimum: 37 °C (assay at) [Methanosarcina barkeri, Desulfitobacterium hafniense, Methanosarcina thermophila]
Cloning: gene pylS, DNA and amino acid sequence determination and analysis, expression in Escherichia coli BL21(DE3) as His-tagged enzyme [Methanosarcina thermophila]; gene pylS, expression in Escherichia coli BL21(DE3) as His-tagged enzyme [Desulfitobacterium hafniense]; gene pylS, expression of His-tagged wild-type and mutant enzymes in Escherichia coli BL21(DE3) [Methanosarcina barkeri]
Purification: recombinant His-tagged enzyme from Escherichia coli BL21(DE3) [Desulfitobacterium hafniense, Methanosarcina thermophila]; recombinant His-tagged wild-type and mutant enzymes from Escherichia coli BL21(DE3) [Methanosarcina barkeri]
Names used: PylRS [Methanosarcina barkeri, Desulfitobacterium hafniense, Methanosarcina thermophila]; pyrrolysyl-tRNA synthetase [Methanosarcina barkeri, Desulfitobacterium hafniense, Methanosarcina thermophila]

Mahapatra, A.; Srinivasan, G.; Richter, K.B.; Meyer, A.; Lienard, T.; Zhang, J.K.; Zhao, G.; Kang, P.T.; Chan, M.; Gottschalk, G.; Metcalf, W.W.; Krzycki, J.A. Class I and class II lysyl-tRNA synthetase mutants and the genetic encoding of pyrrolysine in Methanosarcina spp. (2007), Mol. Microbiol., 64, 1306-1318.
Organisms: Methanosarcina acetivorans
Protein: gene pylS
Natural substrates and products: ATP + L-pyrrolysine + tRNAPyl -> AMP + diphosphate + L-pyrrolysyl-tRNAPyl
Substrates and products: ATP + L-pyrrolysine + tRNAPyl -> AMP + diphosphate + L-pyrrolysyl-tRNAPyl (the enzyme is specific for L-pyrrolysine)
Cofactors: ATP
Metals and ions: Mg2+
Variants: in vivo ability of lysK/lysS to replace pylS for tRNAPyl-dependent amber suppression in a recombinant system, overview
Names used: class II aminoacyl-tRNA synthetase; PylS

Blight, S.K.; Larue, R.C.; Mahapatra, A.; Longstaff, D.G.; Chang, E.; Zhao, G.; Kang, P.T.; Green-Church, K.B.; Chan, M.K.; Krzycki, J.A. Direct charging of tRNA(CUA) with pyrrolysine in vitro and in vivo (2004), Nature, 431, 333-335.
Organisms: Methanosarcina barkeri
Natural substrates and products: ATP + L-pyrrolysine + tRNAPyl; comment, then products: direct charging of tRNA(CUA) with pyrrolysine in vitro and in vivo AMP + diphosphate + L-pyrrolysyl-tRNAPyl; additional information; comment, then products: pyrrolysine is required in e.g. methylamine methyltransferase MtmB, overview (not stated)
Substrates and products: ATP + L-pyrrolysine + tRNAPyl direct charging of tRNA(CUA) with pyrrolysine in vitro and in vivo; products: AMP + diphosphate + L-pyrrolysyl-tRNAPyl; ATP + L-pyrrolysine + tRNAPyl direct charging of tRNA(CUA), isolated from Methanosarcina acetivorans strain C2A, with pyrrolysine in vitro and in vivo, PylS activates pyrrolysine with ATP and ligates pyrrolysine to tRNACUA in vitro in reactions specific for pyrrolysine; products: AMP + diphosphate + L-pyrrolysyl-tRNAPyl; pyrrolysine is required in e.g. methylamine methyltransferase MtmB, overview; products: (not stated); synthetic L-pyrrolysine is attached as a free molecule to tRNACUA by PylS, an archaeal class II aminoacyl-tRNA synthetase, inability of recombinant PylS-His6 to synthesize lysyltRNACUA; products: (not stated)
Cofactors: ATP
Metals and ions: Mg2+
Variants: the genetic code of Escherichia coli can be expanded to include UAG-directed pyrrolysine incorporation into proteins
Temperature optimum: 37 assay at
Cloning: gene pylS, expression as His6-tagged enzyme in Escherichia coli strain BL21 (DE3), addition of pyrrolysine to Escherichia coli cells expressing pylT, encoding tRNACUA, and pylS results in the translation of UAG in vivo as a sense codon, inability of PylS-His6 to synthesize lysyltRNACUA, co-expression with gene mtmB1
Purification: recombinant His6-tagged PylS from Escherichia coli strain BL21(DE3) by nickel affinity chromatography
Names used: class II aminoacyl-tRNA synthetase; PylS
Organism: gene pylS
pH Optimum: 7.2 assay at

Herring, S.; Ambrogelly, A.; Polycarpo, C.R.; Soll, D. Recognition of pyrrolysine tRNA by the Desulfitobacterium hafniense pyrrolysyl-tRNA synthetase (2007), Nucleic Acids Res., 35, 1270-1278.
Organisms: Desulfitobacterium hafniense
Protein: gene pylS
Natural substrates and products: ATP + L-pyrrolysine + tRNAPyl -> AMP + diphosphate + L-pyrrolysyl-tRNAPyl (pyrrolysyl-tRNA synthetase PylRS attaches L-pyrrolysine to its cognate tRNA, the special amber suppressor tRNAPyl, encoded by gene pylT)
Substrates and products: ATP + L-pyrrolysine + tRNAPyl -> AMP + diphosphate + L-pyrrolysyl-tRNAPyl (PylRS binds tRNA predominantly along the phosphate backbone of the T-loop, the D-stem and the acceptor stem, while no significant contacts with the anticodon arm occur, the tRNAPyl anticodon is not important for recognition by bacterial PylRS, overview); ATP + N-epsilon-cyclopentyloxycarbonyl-L-lysine + tRNAPyl -> AMP + diphosphate + N-epsilon-cyclopentyloxycarbonyl-L-lysyl-tRNAPyl (substrate specificity, ability of 24 mutant tRNA species to be aminoacylated by the enzyme with the pyrrolysine analog N-epsilon-cyclopentyloxycarbonyl-L-lysine, overview, the discriminator base G73 and the first base pair G1-C72 in the acceptor stem are major identity elements); enzyme activity with wild-type and different mutant tRNAPyls, overview, 3'-labeled tRNAPyl footprinting with S1 and T1 nuclease digestions, overview
Cofactors: ATP
Metals and ions: Mg2+
KM: kinetics of pyrrolysylation of several mutant tRNAPyls, overview; 0.0029 mM for tRNAPyl (pH 7.2, 37°C, wild-type tRNAPyl)
kcat: 0.19 s-1 for tRNAPyl (pH 7.2, 37°C, wild-type tRNAPyl)
pH optimum: 7.2 (assay at)
Temperature optimum: 37 °C (assay at)
Cloning: gene pylS, expression of the His-tagged enzyme in Escherichia coli strain BL21(DE3)
Purification: recombinant His-tagged enzyme from Escherichia coli strain BL21(DE3) by nickel affinity chromatography
Names used: PylRS; pyrrolysyl-tRNA synthetase

Polycarpo, C.; Ambrogelly, A.; Berube, A.; Winbush, S.M.; McCloskey, J.A.; Crain, P.F.; Wood, J.L.; Soll, D. An aminoacyl-tRNA synthetase that specifically activates pyrrolysine (2004), Proc. Natl. Acad. Sci. USA, 101, 12450-12454.
Organisms: Methanosarcina barkeri, Methanosarcina barkeri Fusaro / DSM 804
Protein: gene pylS [Methanosarcina barkeri, Methanosarcina barkeri Fusaro / DSM 804]
Natural substrates and products: ATP + L-pyrrolysine + tRNAPyl -> AMP + diphosphate + L-pyrrolysyl-tRNAPyl [Methanosarcina barkeri, Methanosarcina barkeri Fusaro / DSM 804]; Methanosarcina cells have two pathways for acylating the suppressor tRNAPyl to ensure efficient translation of the in-frame UAG codon in case of pyrrolysine deficiency and safeguard the biosynthesis of the proteins whose genes contain this special codon, L-pyrrolysine is found in the Methanosarcina barkeri monomethylamine methyltransferase protein in a position that is encoded by an in-frame UAG stop codon in the mRNA, overview [Methanosarcina barkeri, Methanosarcina barkeri Fusaro / DSM 804]
Substrates and products: ATP + L-pyrrolysine + tRNAPyl -> AMP + diphosphate + L-pyrrolysyl-tRNAPyl (the enzyme uses a special amber suppressor tRNA, tRNAPyl, that presumably recognizes this UAG codon, and does not accept L-lysine or tRNALys as substrates, direct transfer of L-pyrroslysine to the UAG codon of tRNAPyl, overview) [Methanosarcina barkeri, Methanosarcina barkeri Fusaro / DSM 804]; structure of endogenous tRNAPyl, overview [Methanosarcina barkeri, Methanosarcina barkeri Fusaro / DSM 804]
Cofactors: ATP [Methanosarcina barkeri]
Metals and ions: Mg2+ [Methanosarcina barkeri]
pH optimum: 7.2 (assay at) [Methanosarcina barkeri]
Temperature optimum: 37 °C (assay at) [Methanosarcina barkeri]
Cloning: gene pylS, expression of the His-tagged enzyme in Escherichia coli strain BL21(DE3) [Methanosarcina barkeri]
Purification: recombinant His-tagged enzyme from Escherichia coli strain BL21(DE3) by nickel affinity chromatography [Methanosarcina barkeri]
Names used: cf. EC 6.1.1.25 [Methanosarcina barkeri]; pyrrolysyl-tRNA synthetase [Methanosarcina barkeri]

Kavran, J.M.; Gundllapalli, S.; O'Donoghue, P.; Englert, M.; Soll, D.; Steitz, T.A. Structure of pyrrolysyl-tRNA synthetase, an archaeal enzyme for genetic code innovation (2007), Proc. Natl. Acad. Sci. USA, 104, 11268-11273.
Organisms: Methanosarcina mazei
Protein: pylS (Q8PWY1) (gene pylS)
Natural substrates and products: ATP + L-pyrrolysine + tRNAPyl -> AMP + diphosphate + L-pyrrolysyl-tRNAPyl (pyrrolysyl-tRNA synthetase PylRS attaches L-pyrrolysine to its cognate tRNA, the special amber suppressor tRNAPyl, encoded by gene pylT); enzyme evolution study, PylRS can be placed in the aminoacyl-tRNA synthetase tree as the last known synthetase that evolved for genetic code expansion, pyrrolysine arose before the last universal common ancestral state
Substrates and products: ATP + L-pyrrolysine + tRNAPyl -> AMP + diphosphate + L-pyrrolysyl-tRNAPyl (substrate binding, PylRS utilizes a deep hydrophobic pocket for recognition of the Pyl side chain; product: pyrrolysine-AMPbinds in a deep hydrophobic pocket, with its position coordinated by a hydrogen-bonding network with PylRS, binding structure, overview); substrate-binding specificity of PylRS, overview
Cofactors: ATP
Metals and ions: Mg2+
Crystal structure: purified recombinant N-terminally His-tagged catalytic domain of PylRS complexed with either AMP-PNP, pyrrolysine-AMP plus pyrophosphate, or the pyrrolysine analogue N-epsilon-[(cylopentyloxy)carbonyl]-L-lysine plus ATP, vapour diffusion method, 10 mg/ml protein in 100 mM Tris, pH 7.0-8.0, 8-14% PEG 2000 monomethyl ether, 10 mM pyrrolysine, and10 mM AMP-PNP or other ligands, overnight at 16°C, stabilization and cryoprotection by 5 mM EDTA, 10 mM AMP-PNP, 5 mM MgCl2, 30% ethylen glycol, and additional 2% PEG, hexagonal-shaped crystals, X-ray diffraction structure determination and analysis at 1.8 A resolution
Cloning: gene pylS, phylogenetic analysis and phylogeny of subclass IIc aaRSs, overview, expression of the N-terminally His-tagged catalytic domain of the enzyme in Escherichia coli
Purification: recombinant N-terminally His-tagged catalytic domain of the enzyme from Escherichia coli by two different steps of affinity chromatography, and gel filtration
Names used: PylRS; pyrrolysyl-tRNA synthetase

Mukai, T.; Kobayashi, T.; Hino, N.; Yanagisawa, T.; Sakamoto, K.; Yokoyama, S. Adding l-lysine derivatives to the genetic code of mammalian cells with engineered pyrrolysyl-tRNA synthetases (2008), Biochem. Biophys. Res. Commun., 371, 818-822.
Organisms: Methanosarcina mazei
Natural substrates and products: ATP + L-pyrrolysine + tRNAPyl -> AMP + diphosphate + L-pyrrolysyl-tRNAPyl
Substrates and products: ATP + Boc-lysine + tRNAPyl -> ? (Nepsilon-tert-butyloxycarbonyl-L-lysine); ATP + N-alpha-acetyl-L-lysine + tRNAPyl -> ?; ATP + N-alpha-benzyloxycarbonyl-L-lysine + tRNAPyl -> ?
Variants: L309A/C348V (designated as ZLysRS has the L309A and C348V substitutions at the pyrrolysine binding pocket and three mutations at the other sites); four substitutions (L305I, Y306F, L309A, and C348F) at the binding pocket out of the six mutations found in AcLysRS from Methanosarcina barkeri are transplanted into Methanosarcina mazei PylRS to create mAcLysRS
Cloning: expression of tRNAPyl in Chinese hamster ovary cells. ZLysRS-tRNAPyl pair and GRB2(Am111)-FLAG expressed in HEK293 c-18 cells
Names used: pyrrolysyl-tRNA synthetase

Lee, M.M.; Jiang, R.; Jain, R.; Larue, R.C.; Krzycki, J.; Chan, M.K. Structure of Desulfitobacterium hafniense PylSc, a pyrrolysyl-tRNA synthetase (2008), Biochem. Biophys. Res. Commun., 374, 470-474.
Organisms: Desulfitobacterium hafniense
Subunits: homodimer (architecture typical of the catalytic domains of class II aminoacyl-tRNA synthetases (aaRSs))
Crystal structure: the apo 2.1 A resolution structure of the intact Desulfitobacterium hafniense PylSc protein and comparison to structures of the C-terminal truncated PylS from methanogenic species
Cloning: DhaPylSc transformed into Escherichia coli BL21 (DE3)
Purification: DhaPylSc
Names used: DhaPylSc; PylS (in the Gram-positive bacterium Desulfitobacterium hafniense, PylS is divided into two separate proteins, PylSn and PylSc, corresponding to the N-terminal and C-terminal domains of the single PylS protein found in methanogens); PylSc; PylSn; pyrrolysyl-tRNA synthetase

Gundllapalli, S.; Ambrogelly, A.; Umehara, T.; Li, D.; Polycarpo, C.; Soell, D. Misacylation of pyrrolysine tRNA in vitro and in vivo (2008), FEBS Lett., 582, 3353-3358.
Organisms: Methanosarcina barkeri str. Fusaro
Substrates and products: ATP + L-pyrrolysine + tRNAPyl -> AMP + diphosphate + L-pyrrolysyl-tRNAPyl
Cloning: expressed in Escherichia coli
Purification: purified by Ni-NTA chromatography and SDS gel electrophoresis
Names used: pyrrolysyl-tRNA synthetase

Yanagisawa, T.; Ishii, R.; Fukunaga, R.; Kobayashi, T.; Sakamoto, K.; Yokoyama, S. Crystallographic studies on multiple conformational states of active-site loops in pyrrolysyl-tRNA synthetase (2008), J. Mol. Biol., 378, 634-652.
Organisms: Methanosarcina mazei
Protein: pylS (Q8PWY1)
Natural substrates and products: ATP + L-pyrrolysine + tRNAPyl -> AMP + diphosphate + L-pyrrolysyl-tRNAPyl
Subunits: dimer
Crystal structure: crystal structures of the PylRS catalytic fragment in the substrate-free, ATP analogue (AMPPNP)-bound, and AMPPNP/pyrrolysine-bound forms, compared with other PylRS structures
Purification: resource Q column chromatography
Names used: PylRS; pyrrolysyl-tRNA synthetase

Nguyen, D.P.; Lusic, H.; Neumann, H.; Kapadnis, P.B.; Deiters, A.; Chin, J.W. Genetic encoding and labeling of aliphatic azides and alkynes in recombinant proteins via a pyrrolysyl-tRNA Synthetase/tRNA(CUA) pair and click chemistry (2009), J. Am. Chem. Soc., 131, 8720-8721.
Organisms: Methanosarcina barkeri
Cloning: expression in Escherichia coli
Application: synthesis (synthesis and genetic incorporation of aliphatic azides and alkynes into proteins using the natural pyrrolysyl tRNA synthetase/tRNACUA pair and the efficient bio-orthogonal labeling of these amino acids using [3+2] cycloaddition, i.e. click chemistry. Escherichia coli transformed with pBKPylS10 encoding pyrrolysyl tRNA synthetase and pMyo4TAGPylT-his610 encoding tRNACUA and a C-terminally hexahistidine tagged myoglobin gene with an amber codon at position 4 incorporates (2S)-2-amino-6-[[(prop-2-yn-1-yloxy)carbonyl]amino]hexanoic acid. The yield of protein containing (2S)-2-amino-6-[[(prop-2-yn-1-yloxy)carbonyl]amino]hexanoic acid is not improved by efforts to evolve the enzyme but is increased 5fold by increasing the concentration of (2S)-2-amino-6-[[(prop-2-yn-1-yloxy)carbonyl]amino]hexanoic acid 7.5fold)

Nozawa, K.; ODonoghue, P.; Gundllapalli, S.; Araiso, Y.; Ishitani, R.; Umehara, T.; Soell, D.; Nureki, O. Pyrrolysyl-tRNA synthetase-tRNA(Pyl) structure reveals the molecular basis of orthogonality (2009), Nature, 457, 1163-1167.
Organisms: Desulfitobacterium hafniense
Protein: pylS (B0S4P3)
Subunits: dimer (crystallization data)
Crystal structure: crystal structure of PylRS apoenzyme and in complex with tRNAPy, to 2.5 and 3.1 A resolution, respectively. The protein forms a dimer in the crystal and in solution

Heinemann, I.U.; ODonoghue, P.; Madinger, C.; Benner, J.; Randau, L.; Noren, C.J.; Soell, D. The appearance of pyrrolysine in tRNAHis guanylyltransferase by neutral evolution (2009), Proc. Natl. Acad. Sci. USA, 106, 21103-21108.
Organisms: Methanosarcina acetivorans
Substrates and products: ATP + L-pyrrolysine + tRNAPyl -> AMP + diphosphate + L-pyrrolysyl-tRNAPyl (the Methanosarcina acetivorans tRNAhis guanylyltranferase Thg1 gene contains an in-frame TAG codon. Its presence in Methanosarcina mRNA may lead to pyrrolysine incorporation achieved by Pyl-tRNAPyl, the product of pyrrolysyl-tRNA synthetase. Translation of Thg1 mRNA leads to a full-length, Pyl-containing, active enzyme as determined by immunoblotting, mass spectrometry, and biochemical analysis)
Function: physiological function (pyrrolysine insertion is akin to natural suppression and unlike the active stop codon reassignment that is required for selenocysteine insertion. In Thg1, pyrrolysine is a dispensable residue that appears to confer no selective advantage)

Bhattacharyya, M.; Vishveshwara, S. Probing the allosteric mechanism in pyrrolysyl-tRNA synthetase using energy-weighted network formalism (2011), Biochemistry, 50, 6225-6236.
Organisms: Desulfitobacterium hafniense
Substrates and products: molecular dynamics simulations of the structures of PylRS and its complexes with tRNAPyl and activated pyrrolysine, overview. Identification of key residues and interactions leading to shortest paths of communication in the structure networks of DhPylRS. Dimeric hPylRS in different states of ligation: Sys1 as native DhPylRS, Sys2 as DhPylRS-Pyl-AMP, and Sys3 as DhPylRS-Pyl-AMP-tRNA, detailed overview
Function: physiological function (pyrrolysyl-tRNA synthetase is an atypical enzyme responsible for charging tRNAPyl with pyrrolysine, despite lacking precise tRNA anticodon recognition, the protein exhibits allosteric regulation of function, like any other tRNA synthetases)
Subunits: dimer (molecular dynamics simulations of the structures of PylRS and its complexes with tRNAPyl and activated pyrrolysine, overview. Identification of key residues and interactions leading to shortest paths of communication in the structure networks of DhPylRS. Dmeric hPylRS in different states of ligation: Sys1 as native DhPylRS, Sys2 as DhPylRS-Pyl-AMP, and Sys3 as DhPylRS-Pyl-AMP-tRNA, detailed overview)
Names used: PylRS; pyrrolysyl-tRNA synthetase

Hancock, S.M.; Uprety, R.; Deiters, A.; Chin, J.W. Expanding the genetic code of yeast for incorporation of diverse unnatural amino acids via a pyrrolysyl-tRNA synthetase/tRNA pair (2010), J. Am. Chem. Soc., 132, 14819-14824.
Organisms: Methanosarcina barkeri
Variants: variant pyrrolysyl-tRNA synthetase/tRNACUA Pyl pairs created in Escherichia coli can be used to expand the genetic code of Saccharomyces cerevisiae through a simple system, overview. Variant pyrrolysyl-tRNA synthetase/tRNACUA Pyl pairs are site-specifically incorporated into proteins in yeast
Cloning: expression of variant pyrrolysyl-tRNA synthetase/tRNACUA Pyl pairs in Saccharomyces cerevisiae, tRNA mutant variants, overview
Names used: pyrrolysyl-tRNA synthetase

Wang, Y.S.; Russell, W.K.; Wang, Z.; Wan, W.; Dodd, L.E.; Pai, P.J.; Russell, D.H.; Liu, W.R. The de novo engineering of pyrrolysyl-tRNA synthetase for genetic incorporation of L-phenylalanine and its derivatives (2011), Mol. Biosyst., 7, 714-717.
Organisms: Methanocaldococcus jannaschii, Methanosarcina mazei
Variants: evolving a PylRS mutant that specifically acylates tRNAPylCUA with L-phenylalanine, p-iodo-L-phenylalanine and p-bromo-L-phenylalanine by standard positive and negative selections of the pRS1 plasmid library in Escherichia coli. The pRS1 plasmid library contains the Methanosarcina mazei PylRS gene with randomization at six active-site residues, L305, Y306, L309, N346, C348, and W417, method, overview [Methanosarcina mazei]; usage of evolved pyrrolysyl-tRNA synthetase-tRNAPylCUA pairs for genetic incorporation of L-phenylalanine, p-iodo-L-phenylalanine and p-bromo-L-phenylalanine into proteins at amber mutation sites in Escherichia coli [Methanocaldococcus jannaschii]
Cloning: expression of wild-type and mutant PylRS in Escherichia coli [Methanosarcina mazei]
Names used: pyrrolysyl-tRNA synthetase [Methanocaldococcus jannaschii, Methanosarcina mazei]

Gaston, M.A.; Zhang, L.; Green-Church, K.B.; Krzycki, J.A. The complete biosynthesis of the genetically encoded amino acid pyrrolysine from lysine (2011), Nature, 471, 647-650.
Organisms: Methanosarcina barkeri
Protein: gene pylS
Cloning: gene pylS, expression of operon pylTSBCD in Escherichia coli strain BL21 Tuner(DE3)
Names used: pyrrolysyl-tRNA synthetase

Takimoto, J.K.; Dellas, N.; Noel, J.P.; Wang, L. Stereochemical basis for engineered pyrrolysyl-tRNA synthetase and the efficient in vivo incorporation of structurally divergent non-native amino acids (2011), ACS Chem. Biol., 6, 733-743.
Organisms: Methanosarcina mazei, Methanosarcina mazei DSM 3647
Protein: pylS (Q8PWY1) [Methanosarcina mazei, Methanosarcina mazei DSM 3647]
Natural substrates and products: ATP + L-pyrrolysine + tRNAPyl -> AMP + diphosphate + L-pyrrolysyl-tRNAPyl [Methanosarcina mazei, Methanosarcina mazei DSM 3647]
Cofactors: ATP [Methanosarcina mazei]
Variants: Y384F (mutation increases the aminoacylation rate) [Methanosarcina mazei]; Y384F (the mutation increases the aminoacylation rate) [Methanosarcina mazei]; Y384F/A302T/N346V/C348W/V401L (the mutant specifically incorporates the cognate unnatural amino acid O-methyl-L-tyrosine into proteins) [Methanosarcina mazei]
Subunits: homodimer (x-ray crystallography) [Methanosarcina mazei]
Crystal structure: 1.75 A X-ray crystal structure of the enzyme complexed with O-methyl-L-tyrosine and a non-hydrolyzable ATP analogue [Methanosarcina mazei]; mutant Y384F/A302T/N346V/C348W/V401L in complex with O-methyl-L-tyrosine, hanging drop vapor diffusion method, using [Methanosarcina mazei]
Cloning: expressed in Escherichia coli DH10beta cells [Methanosarcina mazei]; expression in Escherichia coli [Methanosarcina mazei]
Names used: PylRS [Methanosarcina mazei]; pyrrolysyl-tRNA synthetase [Methanosarcina mazei]

Yanagisawa. T.; Sumida, T.; Ishii, R.; Yokoyama, S. A novel crystal form of pyrrolysyl-tRNA synthetase reveals the pre- and post-aminoacyl-tRNA synthesis conformational states of the adenylate and aminoacyl moieties and an asparagine residue in the catalytic site (2013), Acta Crystallogr. Sect. D, 69, 5-15.
Organisms: Methanosarcina mazei, Methanosarcina mazei DSM 3647
Protein: pylS (Q8PWY1) [Methanosarcina mazei, Methanosarcina mazei DSM 3647]
Crystal structure: hanging-drop vapour-diffusion method at 21°C, the triclinic form crystals contain two PylRS dimers (four monomer molecules) in the asymmetric unit, in which the two subunits in one dimer each bind Nepsilon-(tert-butyloxycarbonyl)-L-lysyladenylate and the two subunits in the other dimer each bind AMP [Methanosarcina mazei]
Names used: PylRS [Methanosarcina mazei]; pyrrolysyl-tRNA synthetase [Methanosarcina mazei]